Curated chemical-gene interactions, Comparative Toxicogenomics Database
Organism: Rattus norvegicus

The compound results in decreased expression of protein:
- Bcl2, Bcl2l1 (PMID 32749121)
- Nos2, Ptgs2 (PMID 30654793)

The compound results in decreased activity of protein:
- Akr1b1, Gaa, Ptpn1 (PMID 24713265)

The compound results in decreased secretion of protein:
- Il1b, Il6, Tnf (PMID 30654793)

The compound results in increased expression of protein:
- Bax (PMID 32749121)

The compound results in increased expression of mRNA:
- Runx2 (PMID 32768959)

The compound affects the secretion of protein:
- Vegfa (PMID 30654793)

Effects on cell and tissue processes:
- the compound inhibits the reaction [Carrageenan results in increased positive regulation of inflammatory response], in Foot (PMID 21608987)
- the compound inhibits the reaction [[Diethylnitrosamine results in increased reactive oxygen species biosynthetic process] which results in increased abundance of Reactive Oxygen Species], in Liver (PMID 32749121)
- the compound affects regulation of inflammatory response to wounding, in Skin (PMID 30654793)
- the compound affects regulation of wound healing, in Skin (PMID 30654793)
- the compound inhibits the reaction [Acetylcholine results in increased small intestine smooth muscle contraction], in Ileum (PMID 23357362)
- the compound inhibits the reaction [Barium results in increased small intestine smooth muscle contraction], in Ileum (PMID 23357362)

Compound: apigenin-6,8-di-C-glycopyranoside (MeSH C530449)
